Caption: Oxylipin Signaling pathway in Arabidopsis.Hypothetical model showing the function of COI1 in ubiquitin (UB) mediated proteolysis (A). A developmental or environmental signal causes the phosphorylation of R, a regulatory protein. Phosphorylated R binds to COI1 via a leucine repeat region (blue squares). A SCF complex (Skp1, Cdc53, and COI1) act as a ubiquitin ligase to transfer ubiquitin to R. After polyubiquination, R is released and destroyed by the proteosome (modified from ). A hypothetical model for wound signaling (B) in Arabidopsis showing JA-dependent (lower) and JA-independent (upper) pathways (modified from and others). The cev1 and cex1 mutants positive activate the JA dependent pathway. Other mutants, such as coi1, jin1, and jin4, prevent JA induced gene expression.
Paper: The Oxylipin Pathway in Arabidopsis. Robert A. Creelman, et al. Arabidopsis Book. 2002;1:e0012. PMC3243350, F3
Pathway figure: Oxylipin Signaling pathway in Arabidopsis.Hypothetical model showing the function of COI1 in ubiquitin (UB) mediated proteolysis (A)
